Caption: Model of STAT3-dependent negative regulation of DCs induced by HDAC inhibition. In BMDCs, SAHA treatment induced STAT3 acetylation, which directly induced expression of Ido and IL-10Ra. The upregulation of IL-10Ra enhanced the IL-10 signaling pathway which supports accentuation of IDO expression, forming a positive feedforward mechanism for sustaining the tolerogenic function of BMDCs following SAHA treatment.
Paper: Genome-Wide STAT3 Binding Analysis after Histone Deacetylase Inhibition Reveals Novel Target Genes in Dendritic Cells. Yaping Sun, et al. J Innate Immun. ;9(2):126-144. PMC5330838, F11
Pathway figure: STAT3-dependent negative regulation of DCs induced by HDAC inhibition
